IMP biosynthesis via de novo pathway in Polynucleobacter necessarius subsp. necessarius (strain STIR1)

Class: Purine metabolism

Sub-pathway: 5-formamido-1-(5-phospho-D-ribosyl)imidazole-4-carboxamide from 5-amino-1-(5-phospho-D-ribosyl)imidazole-4-carboxamide (10-formyl THF route)
Step 1 of 1: Bifunctional purine biosynthesis protein PurH, gene purH (Pnec_1581), UniProt B1XS23, EC 2.1.2.3, 3.5.4.10
  (6R)-10-formyltetrahydrofolate + 5-amino-1-(5-phospho-beta-D-ribosyl)imidazole-4-carboxamide = 5-formamido-1-(5-phospho-D-ribosyl)imidazole-4-carboxamide + (6S)-5,6,7,8-tetrahydrofolate [RHEA:22192]
  IMP + H2O = 5-formamido-1-(5-phospho-D-ribosyl)imidazole-4-carboxamide [RHEA:18445]
  Evidence for the pathway: by sequence model

Sub-pathway: IMP from 5-formamido-1-(5-phospho-D-ribosyl)imidazole-4-carboxamide
Step 1 of 1: Bifunctional purine biosynthesis protein PurH, gene purH (Pnec_1581), UniProt B1XS23, EC 2.1.2.3, 3.5.4.10
  (6R)-10-formyltetrahydrofolate + 5-amino-1-(5-phospho-beta-D-ribosyl)imidazole-4-carboxamide = 5-formamido-1-(5-phospho-D-ribosyl)imidazole-4-carboxamide + (6S)-5,6,7,8-tetrahydrofolate [RHEA:22192]
  IMP + H2O = 5-formamido-1-(5-phospho-D-ribosyl)imidazole-4-carboxamide [RHEA:18445]
  Evidence for the pathway: by sequence model
